A biochemical reaction

## Equation
Erythromycin B + NADPH + H+ + Oxygen <=> Erythromycin + NADP+ + H2O

## Compounds
* H2O (C00001, H2O)
* NADPH (C00005, C21H30N7O17P3)
* NADP+ (C00006, C21H29N7O17P3)
* Oxygen (C00007, O2)
* H+ (C00080, H)
* Erythromycin (C01912, C37H67NO13)
* Erythromycin B (C06653, C37H67NO12)

## Substrate-product pairs
* NADPH / NADP+ (RC00001)
* Erythromycin / Erythromycin B (RC01892)

## Pathways
* Biosynthesis of 12-, 14- and 16-membered macrolides (map00522)
* Biosynthesis of secondary metabolites (map01110)

Name of this reaction: erythromycin-B,NADPH:oxygen oxidoreductase (12-hydroxylating)
KEGG reaction R05521

## Enzymes
* erythromycin 12-hydroxylase (EC 1.14.13.154)

## Orthologs
* erythromycin 12 hydroxylase (eryK, CYP113A, K14370)

## References
* Savino C et al. Investigating the structural plasticity of a cytochrome P450: three-dimensional structures of P450 EryK and binding to its physiological substrate. J Biol Chem 284:29170-9 (2009) PMID:19625248
* Stassi D et al. Identification of a Saccharopolyspora erythraea gene required for the final hydroxylation step in erythromycin biosynthesis. J Bacteriol 175:182-9 (1993) PMID:8416893
